Relations of Homo sapiens GSTO1 in Comparative Toxicogenomics Database, through Pathway Commons (part 3 of 3)
This database curates links between chemicals and genes. Its gene-to-gene pairs are inferred by rule, often only because both genes are linked to the same chemical, so the cited papers may not show a direct effect.

GSTO1 changes the state of RAP2B [PMID 16930657, 32406909]; RAPGEF1 [PMID 16930657, 32406909]; RAPGEF2 [PMID 16930657, 32406909]; RAPH1 [PMID 16930657, 32406909]; RARS1 [PMID 16930657, 32406909]; RASA1 [PMID 16930657, 32406909]; RASSF2 [PMID 16930657, 32406909]; RASSF8 [PMID 16930657, 32406909]; RBFOX2 [PMID 16930657, 32406909]; RBIS [PMID 16930657, 32406909]; RBL2 [PMID 16930657, 32406909]; RBM24 [PMID 16930657, 32406909]; RBM27 [PMID 16930657, 32406909]; RBM33 [PMID 16930657, 32406909]; RBM38 [PMID 16930657, 32406909]; RBM39 [PMID 16930657, 32406909]; RBM43 [PMID 16930657, 32406909]; RBM45 [PMID 16930657, 32406909]; RBMX [PMID 16930657, 32406909]; RBP7 [PMID 16930657, 32406909]; RBX1 [PMID 16930657, 32406909]; RC3H1 [PMID 16930657, 32406909]; RCAN1 [PMID 16930657, 32406909]; RCN1 [PMID 16930657, 32406909]; RCOR1 [PMID 16930657, 32406909].
GSTO1 changes the state of RECQL [PMID 16930657, 32406909]; RELA [PMID 16930657, 20199942, 22387281]; RELB [PMID 16930657, 18418899]; RELCH [PMID 16930657, 32406909]; RELN [PMID 16930657, 32406909]; REPS2 [PMID 16930657, 32406909]; RERE [PMID 16930657, 32406909]; RESF1 [PMID 16930657, 32406909]; REV3L [PMID 16930657, 32406909]; REXO2 [PMID 16930657, 32406909]; RFC5 [PMID 16930657, 32406909]; RFWD3 [PMID 16930657, 32406909]; RFX7 [PMID 16930657, 32406909]; RGL1 [PMID 16930657, 32406909]; RGS20 [PMID 16930657, 32406909]; RGS5 [PMID 16930657, 32406909]; RHBDD1 [PMID 16930657, 32406909]; RHBDL1 [PMID 16930657, 32406909]; RHEB [PMID 16930657, 32406909]; RHOA [PMID 16930657, 32406909]; RHOB [PMID 16930657, 32406909]; RHOG [PMID 16930657, 32406909]; RICTOR [PMID 16930657, 32406909]; RIDA [PMID 16930657, 32406909]; RIF1 [PMID 16930657, 32406909].
GSTO1 changes the state of RLF [PMID 16930657, 32406909]; RMRP [PMID 16930657, 32406909]; RNASEH2A [PMID 16930657, 32406909]; RNF111 [PMID 16930657, 32406909]; RNF14 [PMID 16930657, 32406909]; RNF141 [PMID 16930657, 32406909]; RNF144A [PMID 16930657, 32406909]; RNF144B [PMID 16930657, 32406909]; RNF149 [PMID 16930657, 32406909]; RNF181 [PMID 16930657, 32406909]; RNF19A [PMID 16930657, 32406909]; RNF19B [PMID 16930657, 32406909]; RNF213 [PMID 16930657, 32406909]; RNF7 [PMID 16930657, 32406909]; RNGTT [PMID 16930657, 32406909]; ROBO4 [PMID 16930657, 32406909]; ROCK2 [PMID 16930657, 32406909]; ROMO1 [PMID 16930657, 32406909]; RORB [PMID 16930657, 32406909]; RP2 [PMID 16930657, 32406909]; RPA2 [PMID 16930657, 32406909]; RPF2 [PMID 16930657, 32406909]; RPL10 [PMID 16930657, 32406909]; RPL10A [PMID 16930657, 32406909]; RPL11 [PMID 16930657, 32406909].
GSTO1 changes the state of RPL12 [PMID 16930657, 32406909]; RPL13 [PMID 16930657, 32406909]; RPL13AP5 [PMID 16930657, 32406909]; RPL14 [PMID 16930657, 32406909]; RPL15 [PMID 16930657, 32406909]; RPL17 [PMID 16930657, 32406909]; RPL18 [PMID 16930657, 32406909]; RPL18A [PMID 16930657, 32406909]; RPL19 [PMID 16930657, 32406909]; RPL22 [PMID 16930657, 32406909]; RPL22L1 [PMID 16930657, 32406909]; RPL23 [PMID 16930657, 32406909]; RPL23A [PMID 16930657, 32406909]; RPL24 [PMID 16930657, 32406909]; RPL26 [PMID 16930657, 32406909]; RPL26L1 [PMID 16930657, 32406909]; RPL27 [PMID 16930657, 32406909]; RPL27A [PMID 16930657, 32406909]; RPL28 [PMID 16930657, 32406909]; RPL29 [PMID 16930657, 32406909]; RPL30 [PMID 16930657, 32406909]; RPL31 [PMID 16930657, 32406909]; RPL32 [PMID 16930657, 32406909]; RPL34 [PMID 16930657, 32406909]; RPL35 [PMID 16930657, 32406909].
GSTO1 changes the state of RPL35A [PMID 16930657, 32406909]; RPL36 [PMID 16930657, 32406909]; RPL36A [PMID 16930657, 32406909]; RPL36AL [PMID 16930657, 32406909]; RPL37 [PMID 16930657, 32406909]; RPL37A [PMID 16930657, 32406909]; RPL38 [PMID 16930657, 32406909]; RPL39 [PMID 16930657, 32406909]; RPL39L [PMID 16930657, 32406909]; RPL4 [PMID 16930657, 32406909]; RPL41 [PMID 16930657, 32406909]; RPL5 [PMID 16930657, 32406909]; RPL6 [PMID 16930657, 32406909]; RPL7 [PMID 16930657, 32406909]; RPL7A [PMID 16930657, 32406909]; RPL8 [PMID 16930657, 32406909]; RPL9 [PMID 16930657, 32406909]; RPL9P7 [PMID 16930657, 32406909]; RPL9P8 [PMID 16930657, 32406909]; RPLP0 [PMID 16930657, 32406909]; RPLP1 [PMID 16930657, 32406909]; RPLP2 [PMID 16930657, 32406909]; RPPH1 [PMID 16930657, 32406909]; RPS10 [PMID 16930657, 32406909]; RPS11 [PMID 16930657, 32406909].
GSTO1 changes the state of RPS12 [PMID 16930657, 32406909]; RPS13 [PMID 16930657, 32406909]; RPS14 [PMID 16930657, 32406909]; RPS15 [PMID 16930657, 32406909]; RPS15A [PMID 16930657, 32406909]; RPS16 [PMID 16930657, 32406909]; RPS18 [PMID 16930657, 32406909]; RPS19 [PMID 16930657, 32406909]; RPS19BP1 [PMID 16930657, 32406909]; RPS2 [PMID 16930657, 32406909]; RPS20 [PMID 16930657, 32406909]; RPS21 [PMID 16930657, 32406909]; RPS23 [PMID 16930657, 32406909]; RPS24 [PMID 16930657, 32406909]; RPS25 [PMID 16930657, 32406909]; RPS26 [PMID 16930657, 32406909]; RPS27 [PMID 16930657, 32406909]; RPS27A [PMID 16930657, 32406909]; RPS27L [PMID 16930657, 32406909]; RPS28 [PMID 16930657, 32406909]; RPS29 [PMID 16930657, 32406909]; RPS3 [PMID 16930657, 32406909]; RPS3A [PMID 16930657, 32406909]; RPS4X [PMID 16930657, 32406909]; RPS5 [PMID 16930657, 32406909].
GSTO1 changes the state of RPS6 [PMID 16930657, 32406909]; RPS6KA3 [PMID 16930657, 32406909]; RPS6KC1 [PMID 16930657, 32406909]; RPS7 [PMID 16930657, 32406909]; RPS8 [PMID 16930657, 32406909]; RPS9 [PMID 16930657, 32406909]; RPSA [PMID 16930657, 32406909]; RPSA2 [PMID 16930657, 32406909]; RRAS2 [PMID 16930657, 32406909]; RRBP1 [PMID 16930657, 32406909]; RREB1 [PMID 16930657, 32406909]; RRM1 [PMID 16930657, 32406909]; RRM2B [PMID 16930657, 32406909]; RRN3 [PMID 16930657, 32406909]; RRP15 [PMID 16930657, 32406909]; RSL24D1 [PMID 16930657, 32406909]; RTCB [PMID 16930657, 32406909]; RTF2 [PMID 16930657, 32406909]; RTN3 [PMID 16930657, 32406909]; RTN4 [PMID 16930657, 32406909]; RTN4IP1 [PMID 16930657, 32406909]; RTP4 [PMID 16930657, 32406909]; RTRAF [PMID 16930657, 32406909]; RUVBL1 [PMID 16930657, 32406909]; RUVBL2 [PMID 16930657, 32406909].
GSTO1 changes the state of RWDD2B [PMID 16930657, 32406909]; S100A10 [PMID 16930657, 32406909]; S100A11 [PMID 16930657, 32406909]; S100A6 [PMID 16930657, 32406909]; S100P [PMID 16930657, 32406909]; SAC3D1 [PMID 16930657, 32406909]; SACM1L [PMID 16930657, 32406909]; SAMD9 [PMID 16930657, 32406909]; SAP18 [PMID 16930657, 32406909]; SAP30 [PMID 16930657, 32406909]; SAPCD2 [PMID 16930657, 32406909]; SAR1A [PMID 16930657, 32406909]; SART3 [PMID 16930657, 32406909]; SASH1 [PMID 16930657, 32406909]; SASS6 [PMID 16930657, 32406909]; SATB2 [PMID 16930657, 32406909]; SBDSP1 [PMID 16930657, 32406909]; SBNO2 [PMID 16930657, 32406909]; SCAI [PMID 16930657, 32406909]; SCAND1 [PMID 16930657, 32406909]; SCN8A [PMID 16930657, 32406909]; SCRIB [PMID 16930657, 32406909]; SCRN1 [PMID 16930657, 32406909]; SCYL1 [PMID 16930657, 32406909]; SDCBP [PMID 16930657, 32406909].
GSTO1 changes the state of SDF2L1 [PMID 16930657, 32406909]; SDHAF3 [PMID 16930657, 32406909]; SDHAP1 [PMID 16930657, 32406909]; SDHD [PMID 16930657, 32406909]; SEC11A [PMID 16930657, 32406909]; SEC13 [PMID 16930657, 32406909]; SEC23A [PMID 16930657, 32406909]; SEC23B [PMID 16930657, 32406909]; SEC24B [PMID 16930657, 32406909]; SEC24D [PMID 16930657, 32406909]; SEC31A [PMID 16930657, 32406909]; SEC61G [PMID 16930657, 32406909]; SEC62 [PMID 16930657, 32406909]; SECISBP2L [PMID 16930657, 32406909]; SEL1L [PMID 16930657, 32406909]; SEL1L3 [PMID 16930657, 32406909]; SELENOF [PMID 16930657, 32406909]; SELENOK [PMID 16930657, 32406909]; SEMA3C [PMID 16930657, 32406909]; SEMA3D [PMID 16930657, 32406909]; SEPTIN10 [PMID 16930657, 32406909]; SERBP1 [PMID 16930657, 32406909]; SERTAD1 [PMID 16930657, 32406909]; SERTAD2 [PMID 16930657, 32406909]; SERTAD3 [PMID 16930657, 32406909].
GSTO1 changes the state of SESN2 [PMID 16930657, 32406909]; SETD2 [PMID 16930657, 32406909]; SF3B1 [PMID 16930657, 32406909]; SF3B3 [PMID 16930657, 32406909]; SF3B5 [PMID 16930657, 32406909]; SF3B6 [PMID 16930657, 32406909]; SFXN1 [PMID 16930657, 32406909]; SH3BGRL3 [PMID 16930657, 32406909]; SH3D19 [PMID 16930657, 32406909]; SH3D21 [PMID 16930657, 32406909]; SH3GL3 [PMID 16930657, 32406909]; SH3KBP1 [PMID 16930657, 32406909]; SHC1 [PMID 14674888, 16930657]; SHCBP1 [PMID 16930657, 32406909]; SHISAL1 [PMID 16930657, 32406909]; SHMT2 [PMID 16930657, 32406909]; SHPK [PMID 16930657, 32406909]; SHROOM2 [PMID 16930657, 32406909]; SHTN1 [PMID 16930657, 32406909]; SIGMAR1 [PMID 16930657, 32406909]; SINHCAF [PMID 16930657, 32406909]; SIPA1L1 [PMID 16930657, 32406909]; SIRPB1 [PMID 16930657, 32406909]; SIRT1 [PMID 16930657, 25281835, 32406909]; SIVA1 [PMID 16930657, 32406909].
GSTO1 changes the state of SIX1 [PMID 16930657, 32406909]; SIX4 [PMID 16930657, 32406909]; SKA1 [PMID 16930657, 32406909]; SKA2 [PMID 16930657, 32406909]; SKIC3 [PMID 16930657, 32406909]; SKP1 [PMID 16930657, 32406909]; SLC12A6 [PMID 16930657, 32406909]; SLC16A3 [PMID 16930657, 32406909]; SLC23A2 [PMID 16930657, 32406909]; SLC25A11 [PMID 16930657, 32406909]; SLC25A16 [PMID 16930657, 32406909]; SLC25A17 [PMID 16930657, 32406909]; SLC25A3 [PMID 16930657, 32406909]; SLC25A4 [PMID 16930657, 32406909]; SLC25A5 [PMID 16930657, 32406909]; SLC2A11 [PMID 16930657, 32406909]; SLC2A14 [PMID 16930657, 32406909]; SLC30A1 [PMID 16930657, 32406909]; SLC30A6 [PMID 16930657, 32406909]; SLC30A9 [PMID 16930657, 32406909]; SLC35A3 [PMID 16930657, 32406909]; SLC35A5 [PMID 16930657, 32406909]; SLC38A2 [PMID 16930657, 32406909]; SLC39A10 [PMID 16930657, 32406909]; SLC39A11 [PMID 16930657, 32406909].
GSTO1 changes the state of SLC39A14 [PMID 16930657, 32406909]; SLC4A7 [PMID 16930657, 32406909]; SLC7A1 [PMID 16930657, 32406909]; SLC7A11 [PMID 16930657, 32406909]; SLIRP [PMID 16930657, 32406909]; SLK [PMID 16930657, 32406909]; SMARCA5 [PMID 16930657, 32406909]; SMARCAD1 [PMID 16930657, 32406909]; SMARCC2 [PMID 16930657, 32406909]; SMC1A [PMID 16930657, 32406909]; SMC5 [PMID 16930657, 32406909]; SMCHD1 [PMID 16930657, 32406909]; SMDT1 [PMID 16930657, 32406909]; SMG1 [PMID 16930657, 32406909]; SMG1P3 [PMID 16930657, 32406909]; SMG7 [PMID 16930657, 32406909]; SMIM12 [PMID 16930657, 32406909]; SMIM15 [PMID 16930657, 32406909]; SMIM22 [PMID 16930657, 32406909]; SMIM26 [PMID 16930657, 32406909]; SMIM30 [PMID 16930657, 32406909]; SMIM7 [PMID 16930657, 32406909]; SMURF2 [PMID 16930657, 32406909]; SNAI1 [PMID 16930657, 32406909]; SNAPC4 [PMID 16930657, 32406909].
GSTO1 changes the state of SNCB [PMID 16930657, 32406909]; SNF8 [PMID 16930657, 32406909]; SNHG1 [PMID 16930657, 32406909]; SNHG12 [PMID 16930657, 32406909]; SNHG17 [PMID 16930657, 32406909]; SNHG29 [PMID 16930657, 32406909]; SNHG32 [PMID 16930657, 32406909]; SNHG5 [PMID 16930657, 32406909]; SNHG6 [PMID 16930657, 32406909]; SNHG8 [PMID 16930657, 32406909]; SNRK [PMID 16930657, 32406909]; SNRNP48 [PMID 16930657, 32406909]; SNRNP70 [PMID 16930657, 32406909]; SNRPA [PMID 16930657, 32406909]; SNRPA1 [PMID 16930657, 32406909]; SNRPB [PMID 16930657, 32406909]; SNRPB2 [PMID 16930657, 32406909]; SNRPC [PMID 16930657, 32406909]; SNRPD1 [PMID 16930657, 32406909]; SNRPD2 [PMID 16930657, 32406909]; SNRPD3 [PMID 16930657, 32406909]; SNRPE [PMID 16930657, 32406909]; SNRPF [PMID 16930657, 32406909]; SNRPG [PMID 16930657, 32406909]; SNU13 [PMID 16930657, 32406909].
GSTO1 changes the state of SNX13 [PMID 16930657, 32406909]; SNX2 [PMID 16930657, 32406909]; SNX24 [PMID 16930657, 32406909]; SNX3 [PMID 16930657, 32406909]; SNX7 [PMID 16930657, 32406909]; SNX9 [PMID 16930657, 32406909]; SOCS5 [PMID 16930657, 32406909]; SOD1 [PMID 16930657, 32406909]; SOD2 [PMID 16930657, 32406909]; SORL1 [PMID 16930657, 32406909]; SOS1 [PMID 16930657, 32406909]; SOS2 [PMID 16930657, 32406909]; SOX5 [PMID 16930657, 32406909]; SP4 [PMID 16930657, 32406909]; SPAG4 [PMID 16930657, 32406909]; SPAG5 [PMID 16930657, 32406909]; SPAG9 [PMID 16930657, 32406909]; SPAST [PMID 16930657, 32406909]; SPC25 [PMID 16930657, 32406909]; SPECC1 [PMID 16930657, 32406909]; SPECC1L [PMID 16930657, 32406909]; SPEN [PMID 16930657, 32406909]; SPIDR [PMID 16930657, 32406909]; SPIN1 [PMID 16930657, 32406909]; SPIN3 [PMID 16930657, 32406909].
GSTO1 changes the state of SPIRE1 [PMID 16930657, 32406909]; SPMIP4 [PMID 16930657, 32406909]; SPOP [PMID 16930657, 32406909]; SPOPL [PMID 16930657, 32406909]; SPR [PMID 16930657, 32406909]; SPTAN1 [PMID 16930657, 32406909]; SPTBN1 [PMID 16930657, 32406909]; SPTLC1 [PMID 16930657, 32406909]; SPTLC2 [PMID 16930657, 32406909]; SQOR [PMID 16930657, 32406909]; SRBD1 [PMID 16930657, 32406909]; SRCAP [PMID 16930657, 32406909]; SRCIN1 [PMID 16930657, 32406909]; SRFBP1 [PMID 16930657, 32406909]; SRGAP1 [PMID 16930657, 32406909]; SRGAP2 [PMID 16930657, 32406909]; SRGAP2B [PMID 16930657, 32406909]; SRGAP3 [PMID 16930657, 32406909]; SRGN [PMID 16930657, 32406909]; SRI [PMID 16930657, 32406909]; SRP14 [PMID 16930657, 32406909]; SRP9 [PMID 16930657, 32406909]; SRPK1 [PMID 16930657, 32406909]; SRSF1 [PMID 16930657, 32406909]; SRSF3 [PMID 16930657, 32406909].
GSTO1 changes the state of SRSF7 [PMID 16930657, 32406909]; SRSF9 [PMID 16930657, 32406909]; SRXN1 [PMID 16930657, 32406909]; SSBP1 [PMID 16930657, 32406909]; SSH1 [PMID 16930657, 32406909]; SSR3 [PMID 16930657, 32406909]; SSR4 [PMID 16930657, 32406909]; ST3GAL3 [PMID 16930657, 32406909]; ST8SIA4 [PMID 16930657, 32406909]; STAG2 [PMID 16930657, 32406909]; STAM [PMID 16930657, 32406909]; STAM-DT [PMID 16930657, 32406909]; STAMBP [PMID 16930657, 32406909]; STARD3NL [PMID 16930657, 32406909]; STARD9 [PMID 16930657, 32406909]; STAU1 [PMID 16930657, 32406909]; STIL [PMID 16930657, 32406909]; STK10 [PMID 16930657, 32406909]; STK3 [PMID 16930657, 32406909]; STK32B [PMID 16930657, 32406909]; STK38L [PMID 16930657, 32406909]; STK4-DT [PMID 16930657, 32406909]; STMN1 [PMID 16930657, 32406909]; STOML2 [PMID 16930657, 32406909]; STRN [PMID 16930657, 32406909].
GSTO1 changes the state of STRN3 [PMID 16930657, 32406909]; STS [PMID 16930657, 32406909]; STT3A [PMID 16930657, 32406909]; STXBP1 [PMID 16930657, 32406909]; STXBP3 [PMID 16930657, 32406909]; STYXL1 [PMID 16930657, 32406909]; SUB1 [PMID 16930657, 32406909]; SUCLG1 [PMID 16930657, 32406909]; SUCLG2 [PMID 16930657, 32406909]; SUGT1 [PMID 16930657, 32406909]; SUMF2 [PMID 16930657, 32406909]; SUMO1 [PMID 16930657, 32406909]; SUMO2 [PMID 16930657, 32406909]; SUN1 [PMID 16930657, 32406909]; SUPT16H [PMID 16930657, 32406909]; SUPT4H1 [PMID 16930657, 32406909]; SURF2 [PMID 16930657, 32406909]; SVIL [PMID 16930657, 32406909]; SWI5 [PMID 16930657, 32406909]; SYAP1 [PMID 16930657, 32406909]; SYNE1 [PMID 16930657, 32406909]; SYNGR2 [PMID 16930657, 32406909]; SYNJ1 [PMID 16930657, 32406909]; SYNM [PMID 16930657, 32406909]; SYT1 [PMID 16930657, 32406909].
GSTO1 changes the state of SYTL4 [PMID 16930657, 32406909]; SZT2 [PMID 16930657, 32406909]; TACC1 [PMID 16930657, 32406909]; TAF1A [PMID 16930657, 32406909]; TAF1B [PMID 16930657, 32406909]; TAF2 [PMID 16930657, 32406909]; TAF4B [PMID 16930657, 32406909]; TAF8 [PMID 16930657, 32406909]; TAF9B [PMID 16930657, 32406909]; TAGLN2 [PMID 16930657, 32406909]; TALDO1 [PMID 16930657, 32406909]; TANC2 [PMID 16930657, 32406909]; TAOK1 [PMID 16930657, 32406909]; TARDBP [PMID 16930657, 29109149]; TASOR2 [PMID 16930657, 32406909]; TASP1 [PMID 16930657, 32406909]; TATDN1 [PMID 16930657, 32406909]; TATDN3 [PMID 16930657, 32406909]; TBC1D23 [PMID 16930657, 32406909]; TBC1D5 [PMID 16930657, 32406909]; TBC1D8B [PMID 16930657, 32406909]; TBCA [PMID 16930657, 32406909]; TBCB [PMID 16930657, 32406909]; TBCE [PMID 16930657, 32406909]; TBL1XR1 [PMID 16930657, 32406909].
GSTO1 changes the state of TBPL1 [PMID 16930657, 32406909]; TCEA1 [PMID 16930657, 32406909]; TCF12 [PMID 16930657, 32406909]; TCF7L1 [PMID 16930657, 32406909]; TCHP [PMID 16930657, 32406909]; TCP11L2 [PMID 16930657, 32406909]; TEAD1 [PMID 16930657, 32406909]; TEAD4 [PMID 16930657, 32406909]; TENM3 [PMID 16930657, 32406909]; TEP1 [PMID 16930657, 32406909]; TET2 [PMID 16930657, 32406909]; TEX2 [PMID 16930657, 32406909]; TFAP2C [PMID 16930657, 32406909]; TGFA [PMID 16930657]; TGFBRAP1 [PMID 16930657, 32406909]; TGIF1 [PMID 16930657, 32406909]; THNSL1 [PMID 16930657, 32406909]; THOC3 [PMID 16930657, 32406909]; THOC7 [PMID 16930657, 32406909]; THUMPD2 [PMID 16930657, 32406909]; TIA1 [PMID 16930657, 32406909]; TIAL1 [PMID 16930657, 29109149]; TIAM1 [PMID 16930657, 32406909]; TIGAR [PMID 16930657, 32406909]; TIGD2 [PMID 16930657, 32406909].
GSTO1 changes the state of TIMELESS [PMID 16930657, 32406909]; TIMM17A [PMID 16930657, 24315374]; TIMM21 [PMID 16930657, 32406909]; TIMM23 [PMID 16930657, 24315374]; TIMMDC1 [PMID 16930657, 32406909]; TIPIN [PMID 16930657, 32406909]; TIPRL [PMID 16930657, 32406909]; TJP1 [PMID 16930657, 32406909]; TKT [PMID 16930657, 32406909]; TLK1 [PMID 16930657, 32406909]; TMA16 [PMID 16930657, 32406909]; TMA7 [PMID 16930657, 32406909]; TMBIM4 [PMID 16930657, 32406909]; TMCC3 [PMID 16930657, 32406909]; TMED2 [PMID 16930657, 32406909]; TMEM106C [PMID 16930657, 32406909]; TMEM116 [PMID 16930657, 32406909]; TMEM119 [PMID 16930657, 32406909]; TMEM126B [PMID 16930657, 32406909]; TMEM144 [PMID 16930657, 32406909]; TMEM147 [PMID 16930657, 32406909]; TMEM14A [PMID 16930657, 32406909]; TMEM14C [PMID 16930657, 32406909]; TMEM161A [PMID 16930657, 32406909]; TMEM18 [PMID 16930657, 32406909].
GSTO1 changes the state of TMEM187 [PMID 16930657, 32406909]; TMEM208 [PMID 16930657, 32406909]; TMEM216 [PMID 16930657, 32406909]; TMEM218 [PMID 16930657, 32406909]; TMEM219 [PMID 16930657, 32406909]; TMEM237 [PMID 16930657, 32406909]; TMEM256 [PMID 16930657, 32406909]; TMEM258 [PMID 16930657, 32406909]; TMEM262 [PMID 16930657, 32406909]; TMEM38B [PMID 16930657, 32406909]; TMEM39B [PMID 16930657, 32406909]; TMEM65 [PMID 16930657, 32406909]; TMEM70 [PMID 16930657, 32406909]; TMF1 [PMID 16930657, 32406909]; TMSB10 [PMID 16930657, 32406909]; TMX3 [PMID 16930657, 32406909]; TNC [PMID 16930657, 32406909]; TNF [PMID 12928150, 16930657, 24140498]; TNFAIP3 [PMID 16930657, 32406909]; TNFAIP8L1 [PMID 16930657, 32406909]; TNFSF10 [PMID 16930657, 32406909]; TNKS [PMID 16930657, 32406909]; TNKS2 [PMID 16930657, 32406909]; TNPO1 [PMID 16930657, 32406909]; TNPO3 [PMID 16930657, 32406909].
GSTO1 changes the state of TNRC18 [PMID 16930657, 32406909]; TNRC6A [PMID 16930657, 32406909]; TNS4 [PMID 16930657, 32406909]; TOMM22 [PMID 16930657, 32406909]; TOMM5 [PMID 16930657, 32406909]; TOMM6 [PMID 16930657, 32406909]; TOMM7 [PMID 16930657, 32406909]; TONSL [PMID 16930657, 32406909]; TOP2A [PMID 16930657, 32406909]; TOP2B [PMID 16930657, 32406909]; TOR1AIP1 [PMID 16930657, 32406909]; TP53 [PMID 16930657, 20199942, 22366412, 25281835, 30177839, 33097607]; TP53BP2 [PMID 16930657, 32406909]; TPCN1 [PMID 16930657, 32406909]; TPD52 [PMID 16930657, 32406909]; TPI1 [PMID 16930657, 32406909]; TPK1 [PMID 16930657, 32406909]; TPM3 [PMID 16930657, 32406909]; TPM4 [PMID 16930657, 32406909]; TPP2 [PMID 16930657, 32406909]; TPRKB [PMID 16930657, 32406909]; TPT1 [PMID 16930657, 32406909]; TPX2 [PMID 16930657, 32406909]; TRANK1 [PMID 16930657, 32406909]; TRAPPC10 [PMID 16930657, 32406909].
GSTO1 changes the state of TRAPPC2L [PMID 16930657, 32406909]; TRAPPC5 [PMID 16930657, 32406909]; TRAPPC8 [PMID 16930657, 32406909]; TRHDE [PMID 16930657, 32406909]; TRIM25 [PMID 16930657, 32406909]; TRIM28 [PMID 16930657, 32406909]; TRIM38 [PMID 16930657, 32406909]; TRIM5 [PMID 16930657, 32406909]; TRIM67 [PMID 16930657, 32406909]; TRIM69 [PMID 16930657, 32406909]; TRIM9 [PMID 16930657, 32406909]; TRIO [PMID 16930657, 32406909]; TRIP11 [PMID 16930657, 32406909]; TRIP12 [PMID 16930657, 32406909]; TRMT112 [PMID 16930657, 32406909]; TRPS1 [PMID 16930657, 32406909]; TRRAP [PMID 16930657, 32406909]; TRUB1 [PMID 16930657, 32406909]; TSG101 [PMID 16930657, 32406909]; TSPO [PMID 16930657, 32406909]; TSR2 [PMID 16930657, 32406909]; TTC1 [PMID 16930657, 32406909]; TTC23 [PMID 16930657, 32406909]; TTC28 [PMID 16930657, 32406909]; TTC33 [PMID 16930657, 32406909].
GSTO1 changes the state of TTLL5 [PMID 16930657, 32406909]; TUBA1B [PMID 16930657, 32406909]; TUBA1C [PMID 16930657, 32406909]; TUBA3C [PMID 16930657, 32406909]; TUBB [PMID 16930657, 32406909]; TUBB4A [PMID 16930657, 32406909]; TUBB4B [PMID 16930657, 32406909]; TUBGCP3 [PMID 16930657, 32406909]; TUSC2 [PMID 16930657, 32406909]; TXLNB [PMID 16930657, 32406909]; TXN [PMID 16930657, 32406909]; TXNDC9 [PMID 16930657, 32406909]; TXNL1 [PMID 16930657, 19349280]; TXNL4A [PMID 16930657, 32406909]; TXNRD1 [PMID 16930657, 32406909]; TYSND1 [PMID 16930657, 32406909]; TYW1 [PMID 16930657, 32406909]; UACA [PMID 16930657, 32406909]; UBA2 [PMID 16930657, 32406909]; UBA52 [PMID 16930657, 32406909]; UBALD2 [PMID 16930657, 32406909]; UBAP2L [PMID 16930657, 32406909]; UBB [PMID 16930657, 32406909]; UBE2B [PMID 16930657, 32406909]; UBE2C [PMID 16930657, 32406909].
GSTO1 changes the state of UBE2D2 [PMID 16930657, 32406909]; UBE2E1 [PMID 16930657, 32406909]; UBE2E2 [PMID 16930657, 32406909]; UBE2E3 [PMID 16930657, 32406909]; UBE2H [PMID 16930657, 32406909]; UBE2N [PMID 16930657, 32406909]; UBE2S [PMID 16930657, 32406909]; UBE2V2 [PMID 16930657, 32406909]; UBE3A [PMID 16930657, 32406909]; UBE3C [PMID 16930657, 32406909]; UBE4B [PMID 16930657, 32406909]; UBL5 [PMID 16930657, 32406909]; UBN2 [PMID 16930657, 32406909]; UBR2 [PMID 16930657, 32406909]; UBR4 [PMID 16930657, 32406909]; UBR5 [PMID 16930657, 32406909]; UBXN1 [PMID 16930657, 32406909]; UBXN2A [PMID 16930657, 32406909]; UFC1 [PMID 16930657, 32406909]; UFL1 [PMID 16930657, 32406909]; UGGT1 [PMID 16930657, 32406909]; UGP2 [PMID 16930657, 32406909]; UHMK1 [PMID 16930657, 32406909]; UHRF2 [PMID 16930657, 32406909]; ULBP1 [PMID 16930657, 32406909].
GSTO1 changes the state of ULK1 [PMID 16930657, 32406909]; UMPS [PMID 16930657, 32406909]; UNC119B [PMID 16930657, 32406909]; UQCC2 [PMID 16930657, 32406909]; UQCC4 [PMID 16930657, 32406909]; UQCC6 [PMID 16930657, 32406909]; UQCR10 [PMID 16930657, 32406909]; UQCRB [PMID 16930657, 32406909]; UQCRC1 [PMID 16930657, 32406909]; UQCRH [PMID 16930657, 32406909]; UQCRQ [PMID 16930657, 32406909]; UROD [PMID 16930657, 32406909]; USP12 [PMID 16930657, 32406909]; USP25 [PMID 16930657, 32406909]; USP32P1 [PMID 16930657, 32406909]; USP35 [PMID 16930657, 32406909]; USP39 [PMID 16930657, 32406909]; USP4 [PMID 16930657, 32406909]; USP42 [PMID 16930657, 32406909]; USP46 [PMID 16930657, 32406909]; USP47 [PMID 16930657, 32406909]; USP48 [PMID 16930657, 32406909]; USP53 [PMID 16930657, 32406909]; USP7 [PMID 16930657, 32406909]; USP9X [PMID 16930657, 32406909].
GSTO1 changes the state of UTP11 [PMID 16930657, 32406909]; UTP15 [PMID 16930657, 32406909]; UVRAG [PMID 16930657, 32406909]; UXT [PMID 16930657, 32406909]; VAMP4 [PMID 16930657, 32406909]; VAPA [PMID 16930657, 32406909]; VASH2 [PMID 16930657, 32406909]; VAV2 [PMID 16930657, 32406909]; VCF2 [PMID 16930657, 32406909]; VDAC2 [PMID 16930657, 32406909]; VDAC3 [PMID 16930657, 32406909]; VEGFA [PMID 16930657, 29596344]; VIM [PMID 16930657, 32406909]; VPS13A [PMID 16930657, 32406909]; VPS13C [PMID 16930657, 32406909]; VPS13D [PMID 16930657, 32406909]; VPS29 [PMID 16930657, 32406909]; VPS41 [PMID 16930657, 32406909]; VPS53 [PMID 16930657, 32406909]; VPS54 [PMID 16930657, 32406909]; VPS8 [PMID 16930657, 32406909]; VTA1 [PMID 16930657, 32406909]; WAC [PMID 16930657, 32406909]; WAPL [PMID 16930657, 32406909]; WASHC3 [PMID 16930657, 32406909].
GSTO1 changes the state of WASHC4 [PMID 16930657, 32406909]; WASHC5 [PMID 16930657, 32406909]; WDFY1 [PMID 16930657, 32406909]; WDFY3 [PMID 16930657, 32406909]; WDHD1 [PMID 16930657, 32406909]; WDR11 [PMID 16930657, 32406909]; WDR44 [PMID 16930657, 32406909]; WDR5 [PMID 16930657, 32406909]; WDR54 [PMID 16930657, 32406909]; WDR62 [PMID 16930657, 32406909]; WDR70 [PMID 16930657, 32406909]; WDR75 [PMID 16930657, 32406909]; WDR89 [PMID 16930657, 32406909]; WNK1 [PMID 16930657, 32406909]; WRN [PMID 16930657, 32406909]; WWC3 [PMID 16930657, 32406909]; XBP1 [PMID 16930657, 22215663, 32406909]; XDH [PMID 16930657, 32406909]; XPO4 [PMID 16930657, 32406909]; XPOT [PMID 16930657, 32406909]; XPR1 [PMID 16930657, 32406909]; XRCC6 [PMID 16930657, 32406909]; XRN1 [PMID 16930657, 32406909]; YAP1 [PMID 16930657, 32406909]; YBX1 [PMID 16930657, 32406909].
GSTO1 changes the state of YDJC [PMID 16930657, 32406909]; YEATS2 [PMID 16930657, 32406909]; YEATS4 [PMID 16930657, 32406909]; YJU2 [PMID 16930657, 32406909]; YLPM1 [PMID 16930657, 32406909]; YPEL2 [PMID 16930657, 32406909]; YPEL5 [PMID 16930657, 32406909]; YTHDC1 [PMID 16930657, 32406909]; YWHAB [PMID 16930657, 32406909]; YWHAE [PMID 16930657, 32406909]; ZBTB38 [PMID 16930657, 32406909]; ZBTB49 [PMID 16930657, 32406909]; ZC3H11A [PMID 16930657, 32406909]; ZC3H12C [PMID 16930657, 32406909]; ZC3H7A [PMID 16930657, 32406909]; ZCCHC10 [PMID 16930657, 32406909]; ZCCHC14 [PMID 16930657, 32406909]; ZCCHC17 [PMID 16930657, 32406909]; ZCCHC2 [PMID 16930657, 32406909]; ZCCHC24 [PMID 16930657, 32406909]; ZCCHC7 [PMID 16930657, 32406909]; ZCRB1 [PMID 16930657, 32406909]; ZDHHC17 [PMID 16930657, 32406909]; ZEB1 [PMID 16930657, 32406909]; ZEB2 [PMID 16930657, 32406909].
GSTO1 changes the state of ZFAND1 [PMID 16930657, 32406909]; ZFAND2A [PMID 16930657, 32406909]; ZFAND6 [PMID 16930657, 32406909]; ZFAT [PMID 16930657, 32406909]; ZFP1 [PMID 16930657, 32406909]; ZFP36 [PMID 16930657, 32406909]; ZFP82 [PMID 16930657, 32406909]; ZFPL1 [PMID 16930657, 32406909]; ZFR [PMID 16930657, 32406909]; ZFX [PMID 16930657, 32406909]; ZFYVE16 [PMID 16930657, 32406909]; ZFYVE26 [PMID 16930657, 32406909]; ZFYVE9 [PMID 16930657, 32406909]; ZKSCAN1 [PMID 16930657, 32406909]; ZMIZ1 [PMID 16930657, 32406909]; ZMYM1 [PMID 16930657, 32406909]; ZMYM2 [PMID 16930657, 32406909]; ZMYM4 [PMID 16930657, 32406909]; ZMYND8 [PMID 16930657, 32406909]; ZNF106 [PMID 16930657, 32406909]; ZNF133 [PMID 16930657, 32406909]; ZNF136 [PMID 16930657, 32406909]; ZNF14 [PMID 16930657, 32406909]; ZNF142 [PMID 16930657, 32406909]; ZNF160 [PMID 16930657, 32406909].
GSTO1 changes the state of ZNF165 [PMID 16930657, 32406909]; ZNF17 [PMID 16930657, 32406909]; ZNF185 [PMID 16930657, 32406909]; ZNF217 [PMID 16930657, 32406909]; ZNF277 [PMID 16930657, 32406909]; ZNF284 [PMID 16930657, 32406909]; ZNF317 [PMID 16930657, 32406909]; ZNF318 [PMID 16930657, 32406909]; ZNF331 [PMID 16930657, 32406909]; ZNF37A [PMID 16930657, 32406909]; ZNF37BP [PMID 16930657, 32406909]; ZNF385D [PMID 16930657, 32406909]; ZNF407 [PMID 16930657, 32406909]; ZNF415 [PMID 16930657, 32406909]; ZNF426 [PMID 16930657, 32406909]; ZNF430 [PMID 16930657, 32406909]; ZNF432 [PMID 16930657, 32406909]; ZNF443 [PMID 16930657, 32406909]; ZNF45 [PMID 16930657, 32406909]; ZNF462 [PMID 16930657, 32406909]; ZNF468 [PMID 16930657, 32406909]; ZNF490 [PMID 16930657, 32406909]; ZNF507 [PMID 16930657, 32406909]; ZNF525 [PMID 16930657, 32406909]; ZNF543 [PMID 16930657, 32406909].
GSTO1 changes the state of ZNF558 [PMID 16930657, 32406909]; ZNF567 [PMID 16930657, 32406909]; ZNF593 [PMID 16930657, 32406909]; ZNF598 [PMID 16930657, 32406909]; ZNF605 [PMID 16930657, 32406909]; ZNF610 [PMID 16930657, 32406909]; ZNF611 [PMID 16930657, 32406909]; ZNF614 [PMID 16930657, 32406909]; ZNF615 [PMID 16930657, 32406909]; ZNF616 [PMID 16930657, 32406909]; ZNF638 [PMID 16930657, 32406909]; ZNF669 [PMID 16930657, 32406909]; ZNF684 [PMID 16930657, 32406909]; ZNF699 [PMID 16930657, 32406909]; ZNF704 [PMID 16930657, 32406909]; ZNF711 [PMID 16930657, 32406909]; ZNF721 [PMID 16930657, 32406909]; ZNF75A [PMID 16930657, 32406909]; ZNF799 [PMID 16930657, 32406909]; ZNF800 [PMID 16930657, 32406909]; ZNF845 [PMID 16930657, 32406909]; ZNF846 [PMID 16930657, 32406909]; ZNFX1 [PMID 16930657, 32406909]; ZRANB1 [PMID 16930657, 32406909]; ZRANB2 [PMID 16930657, 32274925].
GSTO1 changes the state of ZSWIM6 [PMID 16930657, 32406909]; ZWINT [PMID 16930657, 32406909]; ZXDC [PMID 16930657, 32406909]; ZYG11B [PMID 16930657, 32406909]; ZYX [PMID 16930657, 32406909]; ZZEF1 [PMID 16930657, 32406909]; ZZZ3 [PMID 16930657, 32406909].
GSTO1 controls consumption of Arsenic [PMID 14680363, 15901998, 16638819, 17548696, 18414634, 21094982 and 2 more]; arsenic acid [PMID 16930657]; methylarsonic acid [PMID 12928150, 15929903, 16930657].
GSTO1 controls expression of APAF1; CXCL8.
GSTO1 controls production of arsenite(3-) [PMID 16930657]; methylarsonous acid [PMID 12928150, 16930657].
GSTO1 has its expression controlled by BMP4 [PMID 34480604]; EGF [PMID 34480604]; FGF1 [PMID 34480604]; FGF2 [PMID 34480604, 37664457]; FGF9 [PMID 34480604]; HGF [PMID 34480604]; INHBA [PMID 34480604]; INS [PMID 28628672]; NOG [PMID 27188386]; PIK3CA [PMID 20453058]; TGFB1 [PMID 20864298]; WNT3A [PMID 34480604].
GSTO1 has its state changed by AQP7 [PMID 11972053, 32406909]; AQP9 [PMID 11972053, 19341753, 32406909]; AS3MT [PMID 28537708, 32406909]; CTSL [PMID 23968587, 32406909]; OGA; PNP [PMID 12928150, 19248796, 32406909]; SLCO1B1 [PMID 16479312, 32406909].
GSTO1 is affected by 2-palmitoylglycerol [PMID 37199045]; 3-isobutyl-1-methyl-7H-xanthine [PMID 28628672]; 4,4'-sulfonyldiphenol [PMID 34186270]; 5-aza-2'-deoxycytidine [PMID 23300844, 24998975]; Arsenic [PMID 22293942, 33434570]; Bisphenol B [PMID 34186270]; CHIR 99021 [PMID 34480604]; DDT [PMID 31521043]; L-ascorbic acid [PMID 31610155, 34480604]; L-ascorbic acid 2-phosphate [PMID 34480604]; L-methionine [PMID 22138271]; Lactic Acid [PMID 30851411]; N(alpha)-methyl-L-tryptophan [PMID 31054353]; N-benzyloxycarbonyl-L-leucyl-L-leucyl-L-leucinal [PMID 33434570]; Rosmarinic Acid [PMID 31610155]; XAV939 [PMID 34480604]; acetylsalicylic acid [PMID 14976132]; aflatoxin B1 [PMID 27153756]; all-trans-retinoic acid [PMID 15498508, 33167477]; antimonite [PMID 32076005]; aristolochic acid A [PMID 33212167]; arotinoid acid [PMID 34480604]; arsenite(3-) [PMID 32406909]; benzo[a]pyrene [PMID 22138271, 22228805, 32234424]; benzoates [PMID 29472718].
GSTO1 is affected by bis(2-ethylhexyl) phthalate [PMID 31163220]; bisphenol A [PMID 12075121, 22649256, 25047013, 25181051, 28628672, 29275510 and 7 more]; cadmium atom [PMID 19744577, 21276481, 23369406, 33040242, 34416349, 35301059]; caffeine [PMID 11793227]; chloropicrin [PMID 26352163]; cisplatin [PMID 23300844, 27392435]; cocaine [PMID 19393250]; copper(II) sulfate [PMID 19549813]; cortisol [PMID 34480604]; cyclosporin A [PMID 20106945]; dexamethasone [PMID 28628672]; disodium selenite [PMID 16705456]; dorsomorphin [PMID 27188386]; doxorubicin [PMID 25529476]; enzyme inhibitor [PMID 23301498]; fulvestrant [PMID 31601247]; hemin [PMID 33434570]; indometacin [PMID 28628672]; ivermectin [PMID 32959892]; lead(0) [PMID 31610155]; menadione [PMID 20044591]; methylarsonous acid [PMID 18524450]; ochratoxin A [PMID 19287073]; paracetamol [PMID 11793227, 21420995, 22230336, 29067470]; phenytoin [PMID 14741686].
GSTO1 is affected by sodium arsenite [PMID 12634122, 15725613, 17450228, 26473898, 27165637, 28549828 and 8 more]; sunitinib [PMID 31533062]; tamibarotene [PMID 15498508]; temozolomide [PMID 31758290]; thioacetamide [PMID 11793227, 34492290]; tocopherol [PMID 16781109]; trichloroethene [PMID 19109764, 21351650]; trichostatin A [PMID 24935251, 26272509, 27188386]; triclosan [PMID 30510588]; tris(2-butoxyethyl) phosphate [PMID 29024780]; urethane [PMID 28818685]; valproic acid [PMID 23179753, 23527032, 25064622, 25979313, 27188386].
GSTO1 is in a complex with G3BP1.